MNXR164326: 2,3-dihydroxybenzoate--[aryl-carrier protein] ligase

Reaction: a 2,3-dihydroxybenzoyl-[DhbB aryl-carrier protein] (MNXM1089651) + diphosphate (MNXM11) + AMP (MNXM728294) = a holo-[DhbB aryl-carrier protein] (MNXM1089765) + ATP (MNXM3) + 2,3-dihydroxybenzoate (MNXM455)
Mass and charge balanced.
EC numbers: 6.2.1.71 (2,3-dihydroxybenzoate--[aryl-carrier protein] ligase)

The same reaction in each source database:
- MetaCyc RXN-19450: 2,3-dihydroxybenzoate + a holo-[DhbB aryl-carrier protein] + ATP => a 2,3-dihydroxybenzoyl-[DhbB aryl-carrier protein] + AMP + diphosphate
